MNXR161861: Phospholipid: diacylglycerol acyltransferase (18:1(9Z)/16:0/16:0)

Reaction: Phosphatidylethanolamine(16:1(9Z)/16:0) + 1,2-Diacyl-sn-glycerol (1-(9Z)-octadecenoyl,2-hexadecanoyl, 18:1(9Z)/16:0) = Triacylglycerol (18:1(9Z)/16:0/16:0) + a 1-acyl-sn-glycero-3-phosphoethanolamine (n-C16:1)
Not balanced or not checked.

The same reaction in each source database:
- BiGG PLDAGAT_OLE_PALM_PALM_PE_11_c (Phospholipid: diacylglycerol acyltransferase (18:1(9Z)/16:0/16:0)): 1-Acyl-sn-glycero-3-phosphoethanolamine (n-C16:1) + Triacylglycerol (18:1(9Z)/16:0/16:0) = 1,2-Diacyl-sn-glycerol (1-(9Z)-octadecenoyl,2-hexadecanoyl, 18:1(9Z)/16:0) + Phosphatidylethanolamine(16:1(9Z)/16:0)
